Curated chemical-gene interactions, Comparative Toxicogenomics Database
Organism: Rattus norvegicus

Interactions in context:
- the compound binds to and results in decreased activity of CHRM1 protein (PMID 21336581)

Compound: Biperiden (MeSH D001712)
